a [methyl-Co(III) methoxylated-aromatic-compound-specific corrinoid protein] (cpd48825) in ModelSEED biochemistry

formula C55H83CoN14O9R2, charge 2; SMILES *[NH2+][C@@H](Cc1c[nH]c[n+]1[Co-3]123([CH3])[N]4C5=C(C)C6=[N+]1C(=CC1=[N+]2C(=C(C)C2=[N+]3[C@@](C)([C@H]4[C@H](CC(N)=O)[C@@]5(C)CCC(=O)NC[C@@H](C)O)[C@@](C)(CC(N)=O)[C@@H]2CCC(N)=O)[C@@](C)(CC(N)=O)[C@@H]1CCC(N)=O)C(C)(C)[C@@H]6CCC(N)=O)C(*)=O

Synonyms: a methylated [MtoC corrinoid protein]; a methylated [methoxylated-aromatic-compound-specific corrinoid protein]

MetaCyc Methyl-MtoC-Proteins

Formed in:
- H+ + Vanillate + a [Co(I) methoxylated-aromatic-compound-specific corrinoid protein] <=> Protocatechuate + a [methyl-Co(III) methoxylated-aromatic-compound-specific corrinoid protein] (rxn57439)
- H+ + 2-methoxyhydroquinone + a [Co(I) methoxylated-aromatic-compound-specific corrinoid protein] <=> Hydroxyquinol + a [methyl-Co(III) methoxylated-aromatic-compound-specific corrinoid protein] (rxn57496)
- H+ + 3-methoxybenzoate + a [Co(I) methoxylated-aromatic-compound-specific corrinoid protein] <=> 3-Hydroxybenzoate + a [methyl-Co(III) methoxylated-aromatic-compound-specific corrinoid protein] (rxn57549)
- H+ + a methoxylated aromatic compound + a [Co(I) methoxylated-aromatic-compound-specific corrinoid protein] <=> Phenols + a [methyl-Co(III) methoxylated-aromatic-compound-specific corrinoid protein] (rxn57609)
- H+ + Syringic acid + a [Co(I) methoxylated-aromatic-compound-specific corrinoid protein] <=> 3-O-Methylgallate + a [methyl-Co(III) methoxylated-aromatic-compound-specific corrinoid protein] (rxn57725)
- H+ + veratrole + a [Co(I) methoxylated-aromatic-compound-specific corrinoid protein] <=> Guaiacol + a [methyl-Co(III) methoxylated-aromatic-compound-specific corrinoid protein] (rxn57764)
- H+ + 4-Anisic acid + a [Co(I) methoxylated-aromatic-compound-specific corrinoid protein] <=> 4-Hydroxybenzoate + a [methyl-Co(III) methoxylated-aromatic-compound-specific corrinoid protein] (rxn57831)
- H+ + Guaiacol + a [Co(I) methoxylated-aromatic-compound-specific corrinoid protein] <=> Catechol + a [methyl-Co(III) methoxylated-aromatic-compound-specific corrinoid protein] (rxn58110)
- H+ + 2-methoxybenzoate + a [Co(I) methoxylated-aromatic-compound-specific corrinoid protein] <=> SALC + a [methyl-Co(III) methoxylated-aromatic-compound-specific corrinoid protein] (rxn58164)
Consumed in:
- H4MPT + a [methyl-Co(III) methoxylated-aromatic-compound-specific corrinoid protein] <=> H+ + a [Co(I) methoxylated-aromatic-compound-specific corrinoid protein] (rxn57888)
- THF-GLU-N + a [methyl-Co(III) methoxylated-aromatic-compound-specific corrinoid protein] <=> H+ + a [Co(I) methoxylated-aromatic-compound-specific corrinoid protein] (rxn58060)